Tacrolimus
Sus scrofa, Comparative Toxicogenomics Database, MeSH D016559

Tacrolimus results in increased activity of protein:
- CASP3 (PMID 14675044)

Effects on cell and tissue processes:
- Acetylcysteine inhibits the reaction [Tacrolimus results in increased cell death], in LLC-PK1 Cells (PMID 14675044)
- CAT protein inhibits the reaction [Tacrolimus results in increased cell death], in LLC-PK1 Cells (PMID 14675044)
- Deferoxamine inhibits the reaction [Tacrolimus results in increased cell death], in LLC-PK1 Cells (PMID 14675044)
- Sodium Benzoate inhibits the reaction [Tacrolimus results in increased cell death], in LLC-PK1 Cells (PMID 14675044)
- Tacrolimus results in increased positive regulation of cysteine-type endopeptidase activity involved in apoptotic process, in LLC-PK1 Cells (PMID 14675044)
- Tacrolimus results in increased positive regulation of intrinsic apoptotic signaling pathway in response to hydrogen peroxide, in LLC-PK1 Cells (PMID 14675044)
- [Tacrolimus results in increased positive regulation of reactive oxygen species biosynthetic process] which results in increased abundance of Reactive Oxygen Species, in LLC-PK1 Cells (PMID 14675044)
